N(omega),N(omega)'-dimethyl-L-arginyl-[protein] (cpd42235) in ModelSEED biochemistry

Formed in:
- 2 S-Adenosyl-L-methionine + L-Arginyl-protein <=> 2 S-Adenosyl-homocysteine + 2 H+ + N(omega),N(omega)'-dimethyl-L-arginyl-[protein] (rxn52553)
- S-Adenosyl-L-methionine + N(omega)-methyl-L-arginyl-[protein] <=> S-Adenosyl-homocysteine + H+ + N(omega),N(omega)'-dimethyl-L-arginyl-[protein] (rxn52554)
Consumed in:
- 2 O2 + 2 2-Oxoglutarate + N(omega),N(omega)'-dimethyl-L-arginyl-[protein] <=> 2 CO2 + 2 Succinate + 2 Formaldehyde + L-Arginyl-protein (rxn54451)
- O2 + 2-Oxoglutarate + N(omega),N(omega)'-dimethyl-L-arginyl-[protein] <=> CO2 + Succinate + Formaldehyde + N(omega)-methyl-L-arginyl-[protein] (rxn54476)